Organism: Lactococcus lactis subsp. cremoris SK11
Source: RegPrecise 3
Regulator type: RNA regulatory element
Size: 1 genes in 1 operons
Method: comparative genomics reconstruction; positions are relative to the first gene's start codon

Regulated operons:
- thrS. Element: ATGAAAATTCTAGCA... at -264 (score 22.3). Genes: thrS (LACR_2181): Threonyl-tRNA synthetase (EC 6.1.1.3).

Regulon: T-box(Thr) regulon
Biological process: Amino acid metabolism
Effector: Thr-tRNA
Regulator family: RF00230
Regulog: T-box(Thr) - Streptococcaceae
